# Apolizumab (USAN/INN)
KEGG drug D02967

Properties:
- Type: Monoclonal antibody

Efficacy:
- Antineoplastic, Anti-HLA-DR antibody

Targets:
- HLA-DRB

Pathways of the targets:
- Cell adhesion molecule (CAM) interaction (hsa04514)
- Antigen processing and presentation (hsa04612)

Classification:
- Target-based classification of drugs > Cell surface molecules and ligands > Cell adhesion molecules: Ig superfamiy > MHC > HLA-DRB

Cross-references:
- CAS: 267227-08-7
- PubChem: 17397124
